Reaction: NADH + 2 H(+) + 2,6,10,14-tetramethylpentadecanoate = 2,6,10,14-tetramethylpentadecanal + NAD(+) + H2O
Mass and charge balanced.
Compounds:
- NADH (MNXM10; chebi:57945), C21H27N7O14P2, charge -2, SMILES NC(=O)C1=CN([C@@H]2O[C@H](COP(=O)([O-])OP(=O)([O-])OC[C@H]3O[C@@H](N4C=NC5=C4N=CN=C5N)[C@H](O)[C@@H]3O)[C@@H](O)[C@H]2O)C=CC1
- H(+) (MNXM1; mnx:PROTON), H, charge 1, SMILES [H+]
- 2,6,10,14-tetramethylpentadecanoate (MNXM3342; chebi:77268), C19H37O2, charge -1, SMILES CC(C)CCCC(C)CCCC(C)CCCC(C)C(=O)[O-]
- 2,6,10,14-tetramethylpentadecanal (MNXM1947; chebi:49189), C19H38O, charge 0, SMILES CC(C)CCCC(C)CCCC(C)CCCC(C)C=O
- NAD(+) (MNXM8; chebi:57540), C21H26N7O14P2, charge -1, SMILES NC(=O)C1=CC=C[N+]([C@@H]2O[C@H](COP(=O)([O-])OP(=O)([O-])OC[C@H]3O[C@@H](N4C=NC5=C4N=CN=C5N)[C@H](O)[C@@H]3O)[C@@H](O)[C@H]2O)=C1
- H2O (WATER; mnx:WATER), H2O, charge 0, SMILES [H]O[H]

The same reaction in each source database:
- BiGG: 2 H+ + Nicotinamide adenine dinucleotide - reduced + Pristanic acid = H2O H2O + Nicotinamide adenine dinucleotide + Pristanal c
- Rhea: 2,6,10,14-tetramethylpentadecanal + NAD(+) + H2O = 2,6,10,14-tetramethylpentadecanoate + NADH + 2 H(+)
- VMH: Water + Nicotinamide adenine dinucleotide + pristanal => 2 h + Nicotinamide adenine dinucleotide - reduced + pristanic acid
- VMH: Nicotinamide adenine dinucleotide + Water + pristanal => 2 h + Nicotinamide adenine dinucleotide - reduced + pristanic acid

Names: Aldehyde dehydrogenase (pristanal, NAD); Long-Chain-Aldehyde Dehydrogenase

Source identifiers: BiGG ALDD21, BiGG RE3076X, Rhea 44016, VMH ALDD21, VMH RE3073X
MetaNetX MNXR95747
